JWS Online model venturelli3


| Name | Definition |
|---|
| Id | Name | Spatial dimensions | Size | |
|---|---|---|---|---|
| default | — | 0.0 | 1.0 |
| Id | Name | Initial quantity | Compartment | Fixed | |
|---|---|---|---|---|---|
| x1 | — | 1.0 | default | ✔ | |
| x10 | — | 1.0 | default | ✔ | |
| x11 | — | 1.0 | default | ✔ | |
| x12 | — | 1.0 | default | ✔ | |
| x2 | — | 1.0 | default | ✔ | |
| x3 | — | 1.0 | default | ✔ | |
| x4 | — | 1.0 | default | ✔ | |
| x5 | — | 1.0 | default | ✔ | |
| x6 | — | 1.0 | default | ✔ | |
| x7 | — | 1.0 | default | ✔ | |
| x8 | — | 1.0 | default | ✔ | |
| x9 | — | 1.0 | default | ✔ | |
| xBH | — | 0.01 | default | ✘ | |
| xBO | — | 0.01 | default | ✘ | |
| xBT | — | 0.01 | default | ✘ | |
| xBU | — | 0.01 | default | ✘ | |
| xBV | — | 0.01 | default | ✘ | |
| xCA | — | 0.01 | default | ✘ | |
| xCH | — | 0.01 | default | ✘ | |
| xDP | — | 0.01 | default | ✘ | |
| xEL | — | 0.01 | default | ✘ | |
| xER | — | 0.01 | default | ✘ | |
| xFP | — | 0.01 | default | ✘ | |
| xPC | — | 0.01 | default | ✘ |

| Definition |
|---|
| Id | Name | Objective coefficient | Reaction Equation and Kinetic Law | Flux bounds | |
|---|---|---|---|---|---|
| v1 | — | x1 = xBH xBH * (uBH + xBH * aBHBH + xCA * aBHCA + xBU * aBHBU + xPC * aBHPC + xBO * aBHBO + xBV * aBHBV + xBT * aBHBT + xEL * aBHEL + xFP * aBHFP + xCH * aBHCH + xDP * aBHDP + xER * aBHER) | |||
| v10 | — | x10 = xCH xCH * (uCH + xBH * aCHBH + xCA * aCHCA + xBU * aCHBU + xPC * aCHPC + xBO * aCHBO + xBV * aCHBV + xBT * aCHBT + xEL * aCHEL + xFP * aCHFP + xCH * aCHCH + xDP * aCHDP + xER * aCHER) | |||
| v11 | — | x11 = xDP xDP * (uDP + xBH * aDPBH + xCA * aDPCA + xBU * aDPBU + xPC * aDPPC + xBO * aDPBO + xBV * aDPBV + xBT * aDPBT + xEL * aDPEL + xFP * aDPFP + xCH * aDPCH + xDP * aDPDP + xER * aDPER) | |||
| v12 | — | x12 = xER xER * (uER + xBH * aERBH + xCA * aERCA + xBU * aERBU + xPC * aERPC + xBO * aERBO + xBV * aERBV + xBT * aERBT + xEL * aEREL + xFP * aERFP + xCH * aERCH + xDP * aERDP + xER * aERER) | |||
| v2 | — | x2 = xCA xCA * (uCA + xBH * aCABH + xCA * aCACA + xBU * aCABU + xPC * aCAPC + xBO * aCABO + xBV * aCABV + xBT * aCABT + xEL * aCAEL + xFP * aCAFP + xCH * aCACH + xDP * aCADP + xER * aCAER) | |||
| v3 | — | x3 = xBU xBU * (uBU + xBH * aBUBH + xCA * aBUCA + xBU * aBUBU + xPC * aBUPC + xBO * aBUBO + xBV * aBUBV + xBT * aBUBT + xEL * aBUEL + xFP * aBUFP + xCH * aBUCH + xDP * aBUDP + xER * aBUER) | |||
| v4 | — | x4 = xPC xPC * (uPC + xBH * aPCBH + xCA * aPCCA + xBU * aPCBU + xPC * aPCPC + xBO * aPCBO + xBV * aPCBV + xBT * aPCBT + xEL * aPCEL + xFP * aPCFP + xCH * aPCCH + xDP * aPCDP + xER * aPCER) | |||
| v5 | — | x5 = xBO xBO * (uBO + xBH * aBOBH + xCA * aBOCA + xBU * aBOBU + xPC * aBOPC + xBO * aBOBO + xBV * aBOBV + xBT * aBOBT + xEL * aBOEL + xFP * aBOFP + xCH * aBOCH + xDP * aBODP + xER * aBOER) | |||
| v6 | — | x6 = xBV xBV * (uBV + xBH * aBVBH + xCA * aBVCA + xBU * aBVBU + xPC * aBVPC + xBO * aBVBO + xBV * aBVBV + xBT * aBVBT + xEL * aBVEL + xFP * aBVFP + xCH * aBVCH + xDP * aBVDP + xER * aBVER) | |||
| v7 | — | x7 = xBT xBT * (uBT + xBH * aBTBH + xCA * aBTCA + xBU * aBTBU + xPC * aBTPC + xBO * aBTBO + xBV * aBTBV + xBT * aBTBT + xEL * aBTEL + xFP * aBTFP + xCH * aBTCH + xDP * aBTDP + xER * aBTER) | |||
| v8 | — | x8 = xEL xEL * (uEL + xBH * aELBH + xCA * aELCA + xBU * aELBU + xPC * aELPC + xBO * aELBO + xBV * aELBV + xBT * aELBT + xEL * aELEL + xFP * aELFP + xCH * aELCH + xDP * aELDP + xER * aELER) | |||
| v9 | — | x9 = xFP xFP * (uFP + xBH * aFPBH + xCA * aFPCA + xBU * aFPBU + xPC * aFPPC + xBO * aFPBO + xBV * aFPBV + xBT * aFPBT + xEL * aFPEL + xFP * aFPFP + xCH * aFPCH + xDP * aFPDP + xER * aFPER) |
| Id | Value | |
|---|---|---|
| aBHBH | -0.9241 | |
| aBHBO | -0.2199 | |
| aBHBT | -0.2641 | |
| aBHBU | -0.2284 | |
| aBHBV | -0.131 | |
| aBHCA | -0.312 | |
| aBHCH | -0.3284 | |
| aBHDP | -0.9182 | |
| aBHEL | 0.1821 | |
| aBHER | -0.5488 | |
| aBHFP | -0.2367 | |
| aBHPC | -0.5294 | |
| aBOBH | 0.0 | |
| aBOBO | -0.7134 | |
| aBOBT | -0.5769 | |
| aBOBU | -0.5064 | |
| aBOBV | -0.5089 | |
| aBOCA | 0.0 | |
| aBOCH | -0.4668 | |
| aBODP | 0.0 | |
| aBOEL | 1.8096 | |
| aBOER | -0.0391 | |
| aBOFP | -0.1758 | |
| aBOPC | -0.0001 | |
| aBTBH | 0.0582 | |
| aBTBO | -0.8237 | |
| aBTBT | -0.9597 | |
| aBTBU | -0.972 | |
| aBTBV | -0.6819 | |
| aBTCA | 0.0 | |
| aBTCH | -0.0727 | |
| aBTDP | 0.0 | |
| aBTEL | 1.9668 | |
| aBTER | 0.0 | |
| aBTFP | -0.4498 | |
| aBTPC | 0.0 | |
| aBUBH | 0.0 | |
| aBUBO | -0.7487 | |
| aBUBT | -0.9377 | |
| aBUBU | -0.9059 | |
| aBUBV | -0.5581 | |
| aBUCA | 0.0 | |
| aBUCH | 0.0564 | |
| aBUDP | 0.0 | |
| aBUEL | 3.0816 | |
| aBUER | 0.0 | |
| aBUFP | -0.8309 | |
| aBUPC | 0.0 | |
| aBVBH | 0.1337 | |
| aBVBO | -0.5768 | |
| aBVBT | -0.6133 | |
| aBVBU | -0.5773 | |
| aBVBV | -0.6578 | |
| aBVCA | -0.654 | |
| aBVCH | -0.0464 | |
| aBVDP | -0.108 | |
| aBVEL | 1.2848 | |
| aBVER | 0.0 | |
| aBVFP | -0.6349 | |
| aBVPC | 0.0 | |
| aCABH | 0.4301 | |
| aCABO | -0.283 | |
| aCABT | -0.2737 | |
| aCABU | -0.2612 | |
| aCABV | -0.1701 | |
| aCACA | -0.818 | |
| aCACH | 0.3033 | |
| aCADP | 0.0 | |
| aCAEL | -0.4766 | |
| aCAER | 0.0 | |
| aCAFP | -1.1212 | |
| aCAPC | -0.685 | |
| aCHBH | -0.3846 | |
| aCHBO | -0.4679 | |
| aCHBT | -0.5906 | |
| aCHBU | -0.2163 | |
| aCHBV | 0.0 | |
| aCHCA | -0.3186 | |
| aCHCH | -1.242 | |
| aCHDP | -2.3006 | |
| aCHEL | 0.0 | |
| aCHER | -0.5077 | |
| aCHFP | -0.6943 | |
| aCHPC | -0.7845 | |
| aDPBH | 0.0 | |
| aDPBO | -0.187 | |
| aDPBT | -0.1915 | |
| aDPBU | -0.1628 | |
| aDPBV | -0.0172 | |
| aDPCA | 0.0532 | |
| aDPCH | -0.1472 | |
| aDPDP | -1.3228 | |
| aDPEL | 0.1989 | |
| aDPER | 0.0 | |
| aDPFP | 0.0 | |
| aDPPC | -0.4407 | |
| aELBH | 0.8285 | |
| aELBO | -0.0932 | |
| aELBT | -0.099 | |
| aELBU | -0.0776 | |
| aELBV | -0.0229 | |
| aELCA | -0.9925 | |
| aELCH | 0.0 | |
| aELDP | -0.0003 | |
| aELEL | -2.6202 | |
| aELER | 0.0 | |
| aELFP | 0.0 | |
| aELPC | -1.091 | |
| aERBH | 1.4712 | |
| aERBO | 0.0 | |
| aERBT | -0.0315 | |
| aERBU | -0.0285 | |
| aERBV | -0.0178 | |
| aERCA | 0.0 | |
| aERCH | 1.1905 | |
| aERDP | 0.0 | |
| aEREL | 0.0 | |
| aERER | -1.3219 | |
| aERFP | -0.0319 | |
| aERPC | 0.0 | |
| aFPBH | 0.9091 | |
| aFPBO | -0.114 | |
| aFPBT | -0.0742 | |
| aFPBU | 0.1988 | |
| aFPBV | 0.7253 | |
| aFPCA | 0.0 | |
| aFPCH | 0.4306 | |
| aFPDP | 0.9762 | |
| aFPEL | -0.8005 | |
| aFPER | 0.0 | |
| aFPFP | -0.9946 | |
| aFPPC | -0.423 | |
| aPCBH | 0.0 | |
| aPCBO | -0.2718 | |
| aPCBT | -0.3041 | |
| aPCBU | -0.3241 | |
| aPCBV | -0.2039 | |
| aPCCA | -0.5827 | |
| aPCCH | 0.2406 | |
| aPCDP | -1.0009 | |
| aPCEL | -0.9852 | |
| aPCER | -0.9156 | |
| aPCFP | -0.4513 | |
| aPCPC | -0.6154 | |
| fBH | 0.0 | |
| fBO | 0.0 | |
| fBT | 0.0 | |
| fBU | 0.0 | |
| fBV | 0.0 | |
| fCA | 0.0 | |
| fCH | 0.0 | |
| fDP | 0.0 | |
| fEL | 0.0 | |
| fER | 0.0 | |
| fFP | 0.0 | |
| fPC | 0.0 | |
| uBH | 0.2472 | |
| uBO | 0.4624 | |
| uBT | 0.6259 | |
| uBU | 0.5991 | |
| uBV | 0.4562 | |
| uCA | 0.2464 | |
| uCH | 0.4682 | |
| uDP | 0.2361 | |
| uEL | 0.4052 | |
| uER | 0.1507 | |
| uFP | 0.2164 | |
| uPC | 0.2381 |
| Id | Value | Reaction |
|---|
| Definition | |
|---|---|
| fEL = xEL / (xBH + xCA + xBU + xPC + xBO + xBV + xBT + xEL + xFP + xCH + xDP + xER) | |
| fFP = xFP / (xBH + xCA + xBU + xPC + xBO + xBV + xBT + xEL + xFP + xCH + xDP + xER) | |
| fDP = xDP / (xBH + xCA + xBU + xPC + xBO + xBV + xBT + xEL + xFP + xCH + xDP + xER) | |
| fER = xER / (xBH + xCA + xBU + xPC + xBO + xBV + xBT + xEL + xFP + xCH + xDP + xER) | |
| fBO = xBO / (xBH + xCA + xBU + xPC + xBO + xBV + xBT + xEL + xFP + xCH + xDP + xER) | |
| fCH = xCH / (xBH + xCA + xBU + xPC + xBO + xBV + xBT + xEL + xFP + xCH + xDP + xER) | |
| fBT = xBT / (xBH + xCA + xBU + xPC + xBO + xBV + xBT + xEL + xFP + xCH + xDP + xER) | |
| fBH = xBH / (xBH + xCA + xBU + xPC + xBO + xBV + xBT + xEL + xFP + xCH + xDP + xER) | |
| fBU = xBU / (xBH + xCA + xBU + xPC + xBO + xBV + xBT + xEL + xFP + xCH + xDP + xER) | |
| fBV = xBV / (xBH + xCA + xBU + xPC + xBO + xBV + xBT + xEL + xFP + xCH + xDP + xER) | |
| fPC = xPC / (xBH + xCA + xBU + xPC + xBO + xBV + xBT + xEL + xFP + xCH + xDP + xER) | |
| fCA = xCA / (xBH + xCA + xBU + xPC + xBO + xBV + xBT + xEL + xFP + xCH + xDP + xER) |
| Definition |
|---|
| Definition |
|---|
| Definition |
|---|
| Trigger | Assignments | |
|---|---|---|
| gt(time, 24) | xER = 0.05 * xER; xDP = 0.05 * xDP; xCH = 0.05 * xCH; xEL = 0.05 * xEL; xBT = 0.05 * xBT; xBV = 0.05 * xBV; xPC = 0.05 * xPC; xBU = 0.05 * xBU; xBH = 0.05 * xBH; xCA = 0.05 * xCA; xBO = 0.05 * xBO; xFP = 0.05 * xFP | |
| gt(time, 48) | xER = 0.05 * xER; xDP = 0.05 * xDP; xFP = 0.05 * xFP; xEL = 0.05 * xEL; xBT = 0.05 * xBT; xBO = 0.05 * xBO; xPC = 0.05 * xPC; xCA = 0.05 * xCA; xBH = 0.05 * xBH; xBU = 0.05 * xBU; xBV = 0.05 * xBV; xCH = 0.05 * xCH |